Relations of Homo sapiens ADAMTS4 in Comparative Toxicogenomics Database, through Pathway Commons
Pathway Commons computed the links between genes from records about chemicals. Many just mean that two genes share a chemical or a treatment in the cited papers.

ADAMTS4 has its expression controlled by CDKN1A [PMID 36142876].
ADAMTS4 has its state changed by CXCL8 [PMID 25435355, 28238931]; HSPA1A [PMID 25435355, 31730894]; IL1B.
ADAMTS4 is affected by 17beta-estradiol [PMID 25321415]; 3,3',4,4',5-pentachlorobiphenyl [PMID 35618242]; 4,4'-sulfonyldiphenol [PMID 31601247]; Arsenic Trioxide [PMID 15894607]; BKM120 [PMID 36139627]; CGP 52608 [PMID 28238834]; Dulaglutide [PMID 32004530]; L-proline betaine [PMID 32417162]; Resveratrol [PMID 23557933]; Vanadium [PMID 19000753]; all-trans-retinoic acid [PMID 15894607, 23724009]; benzo[a]pyrene [PMID 25435355, 27901495]; bis(2-ethylhexyl) phthalate [PMID 31163220]; bisphenol A [PMID 25181051, 27685785, 30816183, 32528016, 35598803]; carmustine [PMID 15980968]; cisplatin [PMID 20705681]; curcumin [PMID 18321735]; doxorubicin [PMID 29803840]; ethylparaben [PMID 37690743]; paclitaxel [PMID 20705681]; paracetamol [PMID 22230336, 34724096]; propanal [PMID 26079696]; sotorasib [PMID 36139627]; thapsigargin [PMID 22378314]; trametinib [PMID 36139627].
ADAMTS4 is affected by triclosan [PMID 30510588]; tris(2-butoxyethyl) phosphate [PMID 29024780]; urethane [PMID 28818685]; valproic acid [PMID 29154799].
ADAMTS4 is in a complex with RORA.